Model of the RANK/RANKL/osteoprotegerin pathway for osteoclastic alveolar bone loss in periodontal disease
Periodontal disease immunology: ‘double indemnity’ in protecting the host. Jeffrey L. Ebersole, et al. Periodontol 2000. ;62(1):163-202. PMC4131201, F4

Model of the RANK/RANKL/osteoprotegerin pathway for osteoclastic alveolar bone loss in periodontal disease. Also shown are potential sites for blocking these deleterious reactions with various ‘biologicals’ based upon receptor–ligand engagement and intracellular signaling pathways. OPG, osteoprotegerin.

Candidate Homo sapiens genes, from OCR of the figure and alias matching: TNFRSF11A, TNFRSF11B, CD40, TNFSF11
